Enzyme: inositol phosphorylceramide synthase
EC 2.7.1.227
Class: Transferases > Transferring phosphorus-containing groups > Phosphotransferases with an alcohol group as acceptor
Systematic name: 1-phosphatidyl-1D-myo-inositol:a very-long-chain (2'R)-2'-hydroxy-phytoceramide phosphoinositoltransferase
Also called: AUR1 (gene name); KEI1 (gene name)

Reaction:
1-phosphatidyl-1D-myo-inositol + a very-long-chain (2'R)-2'-hydroxy-phytoceramide = 1,2-diacyl-sn-glycerol + a (4R)-4-hydroxy-N-[(2R)-2-hydroxy-very-long-chain-acyl]-1-O-[(1D-myo-inositol-1-O-yl)hydroxyphosphoryl]sphinganine

Substrates:
1-phosphatidyl-1D-myo-inositol; very-long-chain (2'R)-2'-hydroxy-phytoceramide

Products:
1,2-diacyl-sn-glycerol; (4R)-4-hydroxy-N-[(2R)-2-hydroxy-very-long-chain-acyl]-1-O-[(1D-myo-inositol-1-O-yl)hydroxyphosphoryl]sphinganine

Comment:
The enzyme, characterized from yeast, attaches a phosphoinositol headgroup to alpha-hydroxyphytoceramides, generating a very-long-chain inositol phospho-alpha hydroxyphytoceramide (IPC), the simplest of the three complex sphingolipids produced by yeast.

Orthologs:
inositol phosphorylceramide synthase catalytic subunit (AUR1, K22723): budding yeast AUR1

History:
EC 2.7.1.227 created 2019

References:
Nagiec MM et al. Sphingolipid synthesis as a target for antifungal drugs. Complementation of the inositol phosphorylceramide synthase defect in a mutant strain of Saccharomyces cerevisiae by the AUR1 gene. J Biol Chem 272:9809-17 (1997) PMID:9092515
Levine TP et al. Inositol phosphorylceramide synthase is located in the Golgi apparatus of Saccharomyces cerevisiae. Mol Biol Cell 11:2267-81 (2000) PMID:10888667
Sato K et al. Kei1: a novel subunit of inositolphosphorylceramide synthase, essential for its enzyme activity and Golgi localization. Mol Biol Cell 20:4444-57 (2009) PMID:19726565
